Organism: Homo sapiens (Human)

Sub-pathway: L-serine from 3-phospho-D-glycerate
Step 1 of 3: D-3-phosphoglycerate dehydrogenase, gene PHGDH, UniProt O43175, EC 1.1.1.95, 1.1.1.399, 1.1.1.37
  (2R)-3-phosphoglycerate + NAD(+) = 3-phosphooxypyruvate + NADH + H(+) [RHEA:12641] PMID:11751922
  (R)-2-hydroxyglutarate + NAD(+) = 2-oxoglutarate + NADH + H(+) [RHEA:49612] PMID:25406093, PMID:28263965
  (S)-malate + NAD(+) = oxaloacetate + NADH + H(+) [RHEA:21432] PMID:25406093
  Function: Catalyzes the reversible oxidation of 3-phospho-D-glycerate to 3-phosphonooxypyruvate, the first step of the phosphorylated L-serine biosynthesis pathway (PubMed:11751922). Also catalyzes the reversible oxidation of 2-hydroxyglutarate to 2-oxoglutarate and the reversible oxidation of (S)-malate to oxaloacetate (PubMed:25406093, PubMed:28263965).
Step 2 of 3: Phosphoserine aminotransferase, gene PSAT1, UniProt Q9Y617, EC 2.6.1.52
  3-phosphooxypyruvate + L-glutamate => O-phospho-L-serine + 2-oxoglutarate [RHEA:14329] PMID:36851825, PMID:37627284, PMID:40281343
  Cofactors: pyridoxal 5'-phosphate
  Regulation: Phosphoserine transaminase activity is strongly stimulated by increasing the ionic strength.
  Function: Involved in L-serine biosynthesis via the phosphorylated pathway, a three-step pathway converting the glycolytic intermediate 3-phospho-D-glycerate into L-serine (PubMed:36851825, PubMed:37627284). Catalyzes the second step, that is the pyridoxal 5'-phosphate-dependent transamination of 3-phosphohydroxypyruvate and L-glutamate to O-phosphoserine (OPS) and alpha-ketoglutarate (PubMed:36851825, PubMed:37627284). Acts as an inhibitor of ferroptosis in response to interferon-gamma (IFNG) by promoting GPX4 stability: following phosphorylation by CAMK2A, PSAT1 interacts with GPX4 and provides 2-oxoglutarate to EGLN3, leading to GPX4 hydroxylation and stability (PubMed:40281343).
  Evidence for the pathway: experimental (PMID:37627284)
Step 3 of 3: Phosphoserine phosphatase, gene PSPH, UniProt P78330, EC 3.1.3.3
  O-phospho-L-serine + H2O => L-serine + phosphate [RHEA:21208] PMID:12213811, PMID:14673469, PMID:15291819, PMID:25080166, PMID:9222972
  O-phospho-D-serine + H2O => D-serine + phosphate [RHEA:24873] PMID:1965857
  Cofactors: Mg(2+)
  Regulation: Inhibited by calcium ions.
  Location: Cytoplasm, cytosol
  Function: Catalyzes the last irreversible step in the biosynthesis of L-serine from carbohydrates, the dephosphorylation of O-phospho-L-serine to L-serine (PubMed:12213811, PubMed:14673469, PubMed:15291819, PubMed:25080166, PubMed:9222972). L-serine can then be used in protein synthesis, to produce other amino acids, in nucleotide metabolism or in glutathione synthesis, or can be racemized to D-serine, a neuromodulator (PubMed:14673469). May also act on O-phospho-D-serine (Probable).
  Evidence for the pathway: experimental (PMID:14673469, PMID:25080166, PMID:9222972)

Pathway: L-serine biosynthesis (amino-acid biosynthesis) in Homo sapiens (Human).
